Sec61a1 (MGI:MGI:1858417)
Organism: Mus musculus
Type: Gene Ontology causal activity model

Annotated activities:
- Sec61a1 acts causally upstream of or within SRP-dependent cotranslational protein targeting to membrane [sequence orthology: PMID 22375059]
- Sec61a1 acts causally upstream of or within endoplasmic reticulum organization [sequence orthology: PMID 22375059]
- Sec61a1 acts causally upstream of or within cell growth [sequence orthology: PMID 22375059]
- Sec61a1 acts causally upstream of or within post-translational protein targeting to endoplasmic reticulum membrane [sequence orthology: PMID 22375059]
- Sec61a1 has ribosome binding [direct assay: PMID 16705175]
Other statements:
- Sec61a1 (located in membrane) [sequence orthology: PMID 22375059]